RHEA:59424: benzylamine + O2 + H2O = benzaldehyde + H2O2 + NH4(+)

Left side:
- benzylamine [benzylaminium]: CHEBI:225238; formula C7H10N, charge 1; SMILES [NH3+]Cc1ccccc1
- O2 [dioxygen]: CHEBI:15379; formula O2, charge 0; SMILES O=O
- H2O [water]: CHEBI:15377; formula H2O, charge 0; SMILES O
Right side:
- benzaldehyde: CHEBI:17169; formula C7H6O, charge 0; SMILES O=Cc1ccccc1
- H2O2 [hydrogen peroxide]: CHEBI:16240; formula H2O2, charge 0; SMILES OO
- NH4(+) [ammonium]: CHEBI:28938; formula H4N, charge 1; SMILES [NH4+]
Reaction SMILES (left to right): [NH3+]CC1=CC=CC=C1.O=O.[H]O[H]>>[H]C(=O)C1=CC=CC=C1.[H]OO[H].[H][N+]([H])([H])[H]
Status: approved, chemically balanced.
Gene Ontology function: GO:0008131 primary methylamine oxidase activity
Cross-references: Reactome R-HSA-5696183.2; MetaCyc RXN-18951
Specific form of: a primary methyl amine + O2 + H2O = an aldehyde + H2O2 + NH4(+) (RHEA:16153)

Enzymes curated in Swiss-Prot (14 proteins, 9 organisms):
- Bos taurus (Bovine): MAOB, Amine oxidase [flavin-containing] B (P56560; physiological direction left-to-right; experimental; PMID:8003474); AOC3, Amine oxidase [copper-containing] 3 (Q9TTK6; physiological direction left-to-right; by similarity)
- Homo sapiens (Human): MAOB, Amine oxidase [flavin-containing] B (P27338; physiological direction left-to-right; experimental; PMID:11049757); AOC3, Amine oxidase [copper-containing] 3 (Q16853; physiological direction left-to-right; experimental; PMID:19588076, PMID:24304424, PMID:9653080)
- Pichia angusta (Yeast) (Hansenula polymorpha): AMO, Peroxisomal primary amine oxidase (P12807; physiological direction left-to-right; experimental; PMID:23452079)
- Rattus norvegicus (Rat): Aoc3, Amine oxidase [copper-containing] 3 (O08590; physiological direction left-to-right; experimental; PMID:15744061); Maob, Amine oxidase [flavin-containing] B (P19643; physiological direction left-to-right; by similarity)
- Canis lupus familiaris (Dog) (Canis familiaris): MAOB, Amine oxidase [flavin-containing] B (Q7YRB7; physiological direction left-to-right; by similarity)
- Cavia porcellus (Guinea pig): MAOB, Amine oxidase [flavin-containing] B (P58028; physiological direction left-to-right; by similarity)
- Mus musculus (Mouse): Aoc3, Amine oxidase [copper-containing] 3 (O70423; physiological direction left-to-right; by similarity); Maob, Amine oxidase [flavin-containing] B (Q8BW75; physiological direction left-to-right; by similarity)
- Pongo abelii (Sumatran orangutan) (Pongo pygmaeus abelii): AOC3, Amine oxidase [copper-containing] 3 (Q5R9I0; physiological direction left-to-right; by similarity); MAOB, Amine oxidase [flavin-containing] B (Q5RE98; physiological direction left-to-right; by similarity)
- Sus scrofa (Pig): MAOB, Amine oxidase [flavin-containing] B (Q6PLK3; physiological direction left-to-right; by similarity)

Literature: PMID:22238597, PMID:8443155, PMID:21585208, PMID:19588076
